Nitric Oxide
Oryctolagus cuniculus, Comparative Toxicogenomics Database, MeSH D009569

Nitric Oxide affects the activity of protein:
- EDN1 (PMID 17552879)

Nitric Oxide results in decreased activity of protein:
- GAPDH (PMID 10403526)

Interactions in context:
- [Nitroprusside results in increased abundance of Nitric Oxide] which results in increased expression of and results in increased activity of CASP3 protein (PMID 22293420)
- [Nitroprusside results in increased abundance of Nitric Oxide] which results in increased expression of CASP3 mRNA (PMID 22293420)
- pyrazolanthrone inhibits the reaction [[Nitroprusside results in increased abundance of Nitric Oxide] which results in increased expression of and results in increased activity of CASP3 protein] (PMID 22293420)
- pyrazolanthrone inhibits the reaction [[Nitroprusside results in increased abundance of Nitric Oxide] which results in increased expression of CASP3 mRNA] (PMID 22293420)
- [[Nitroprusside results in increased abundance of Nitric Oxide] which co-treated with Dithiothreitol] results in decreased activity of [GAPDH protein binds to GAPDH protein binds to GAPDH protein binds to GAPDH protein] (PMID 10403526)
- [S-Nitroso-N-Acetylpenicillamine results in increased abundance of Nitric Oxide] results in decreased activity of [GAPDH protein binds to GAPDH protein binds to GAPDH protein binds to GAPDH protein] (PMID 10403526)
- Sulfenic Acids affects the reaction [Nitric Oxide results in decreased activity of GAPDH protein] (PMID 10403526)
- Chenodeoxycholic Acid inhibits the reaction [[Lipopolysaccharides co-treated with IFNG protein] results in increased abundance of Nitric Oxide] (PMID 12620498)
- Deoxycholic Acid inhibits the reaction [[Lipopolysaccharides co-treated with IFNG protein] results in increased abundance of Nitric Oxide] (PMID 12620498)
- [Lipopolysaccharides co-treated with IFNG protein] results in increased abundance of Nitric Oxide (PMID 12620498)
- Ursodeoxycholic Acid inhibits the reaction [[Lipopolysaccharides co-treated with IFNG protein] results in increased abundance of Nitric Oxide] (PMID 12620498)
- Estradiol inhibits the reaction [IL1B protein results in increased abundance of Nitric Oxide] (PMID 17068060)
- IL1B protein results in increased abundance of Nitric Oxide (PMID 17068060)
- Raloxifene Hydrochloride inhibits the reaction [IL1B protein results in increased abundance of Nitric Oxide] (PMID 17068060)
- Tamoxifen inhibits the reaction [IL1B protein results in increased abundance of Nitric Oxide] (PMID 17068060)
- Nitric Oxide inhibits the reaction [Zinc binds to MT2 protein] (PMID 15182356)
- Tetrachlorodibenzodioxin promotes the reaction [NOS2 protein results in increased abundance of Nitric Oxide] (PMID 20153503)
- [Nitroprusside results in increased abundance of Nitric Oxide] which results in increased expression of RELA mRNA (PMID 22293420)
- pyrazolanthrone inhibits the reaction [[Nitroprusside results in increased abundance of Nitric Oxide] which results in increased expression of and results in increased activity of RELA protein] (PMID 22293420)
- [Nitroprusside results in increased abundance of Nitric Oxide] which results in increased expression of TP53 protein (PMID 22293420)
- pyrazolanthrone inhibits the reaction [[Nitroprusside results in increased abundance of Nitric Oxide] which results in increased expression of TP53 protein] (PMID 22293420)

Effects on cell and tissue processes:
- Sildenafil Citrate analog promotes the reaction [Nitric Oxide results in increased vasodilation], in Penis, Blood Vessels (PMID 18393409)
- Sildenafil Citrate analog promotes the reaction [Nitric Oxide results in increased vasodilation], in Aorta (PMID 18393409)
